Signaling events mediated by the Hedgehog family
Signed pathway graph from NCI-PID. Organism: Homo sapiens.

HHIP promotes (+) pancreas development (process)
DHH N/Hhip is a complex of HHIP, DHH
IHH N/Hhip is a complex of HHIP, IHH
IHH N/PTCH2 is a complex of PTCH2, IHH
DHH N/PTCH2 is a complex of PTCH2, DHH
SHH is released or formed from Cholesterol, SHH
GLI3R represses transcription of (-) PTCH1; PTHLH
ADRBK1 activates or gives rise to (+) SMO
DISP1 activates or gives rise to (+) SHH Np/Cholesterol
GLI2 activates or gives rise to (+) GLI2A
PI3K activates or gives rise to (+) AKT1
SHH Np/Cholesterol is a complex of HHAT, SHH Np/Cholesterol/PTCH1, Cholesterol, SHH
SHH Np/Cholesterol/Hhip is a complex of HHIP, SHH Np/Cholesterol
SHH Np/Cholesterol/Hhip suppresses (-) mesenchymal cell differentiation (process)
SHH Np/Cholesterol/GAS1 is a complex of GAS1, SHH Np/Cholesterol
SHH Np/Cholesterol/GAS1 suppresses (-) dorsoventral neural tube patterning (process)
SHH Np/Cholesterol/CDO is a complex of CDON, SHH Np/Cholesterol
SHH Np/Cholesterol/CDO activates or gives rise to (+) GLI2A
SHH Np/Cholesterol/BOC is a complex of BOC, SHH Np/Cholesterol
SHH Np/Cholesterol/PTCH2 is a complex of PTCH2, SHH Np/Cholesterol
SHH Np/Cholesterol/Megalin is a complex of LRPAP1, LRP2, SHH Np/Cholesterol
SHH Np/Cholesterol/Megalin promotes (+) receptor-mediated endocytosis (process)
Megalin/LRPAP1 is a complex of LRPAP1, LRP2, SHH Np/Cholesterol
SHH Np/Cholesterol/PTCH1 is a complex of PTCH1, SHH Np/Cholesterol
SHH Np/Cholesterol/PTCH1 activates or gives rise to (+) STIL
SHH Np/Cholesterol/PTCH1 promotes (+) receptor-mediated endocytosis (process)
PTCH1 is released or formed from SHH Np/Cholesterol/PTCH1
PTCH1 activates or gives rise to (+) PTCH1
PTCH1 promotes (+) catabolic process (process)
DHH N/PTCH1 is a complex of PTCH1, DHH
IHH N/PTCH1 is a complex of PTCH1, IHH
IHH N/PTCH1 activates transcription of (+) PTCH1; TGFB2; PTHLH
TGFB2 activates transcription of (+) PTHLH
PTHLH promotes (+) skeletal system development (process)
ARRB2 is released or formed from SMO/beta Arrestin2
SMO/beta Arrestin2 is a complex of ARRB2, SMO
SMO/beta Arrestin2 promotes (+) receptor-mediated endocytosis (process)
SMO is released or formed from Dnchc2, IHH N/PTCH1, SHH Np/Cholesterol/PTCH1, SMO/beta Arrestin2, SMO/Vitamin D3
SMO activates or gives rise to (+) AKT1
SMO promotes (+) heart development (process); heart looping (process); somite specification (process); determination of left/right symmetry (process)
SMO/Vitamin D3 is a complex of PTCH1, Vitamin D3, SMO
Vitamin D3 is released or formed from SMO/Vitamin D3

Genes (21): AKT1, ARRB2, BOC, CDON, DHH, DISP1, GAS1, GLI2, GRK2, HHAT, HHIP, IHH, LRP2, LRPAP1, PTCH1, PTCH2, PTHLH, SHH, SMO, STIL, TGFB2